tetramethylpyrazine
Rattus norvegicus, Comparative Toxicogenomics Database, MeSH C017953

Tetramethylpyrazine results in increased activity of protein:
- Cftr (PMID 16015685)

Tetramethylpyrazine results in decreased expression of:
- Nos1 (PMID 17611313)

Tetramethylpyrazine results in increased expression of mRNA:
- Nos2 (PMID 15528953)

Tetramethylpyrazine results in increased expression of protein:
- Pparg (PMID 23022513)

Interactions in context:
- [huperzine A co-treated with tetramethylpyrazine] results in decreased activity of ACHE protein (PMID 20624417)
- tetramethylpyrazine inhibits the reaction [Hydrogen Peroxide results in increased expression of ACTA2 mRNA] (PMID 23022513)
- tetramethylpyrazine inhibits the reaction [Lipopolysaccharides results in increased expression of BCL2 protein] (PMID 21586279)
- tetramethylpyrazine inhibits the reaction [Gentamicins results in decreased expression of BCL2L1 protein] (PMID 17132701)
- tetramethylpyrazine inhibits the reaction [Gentamicins results in increased activity of CASP3 protein] (PMID 17132701)
- tetramethylpyrazine inhibits the reaction [Gentamicins results in increased activity of CASP8 protein] (PMID 17132701)
- tetramethylpyrazine inhibits the reaction [TNF protein promotes the reaction [Gentamicins results in increased expression of CASP8 protein]] (PMID 17132701)
- tetramethylpyrazine inhibits the reaction [Gentamicins results in increased activity of CASP9 protein] (PMID 17132701)
- tetramethylpyrazine inhibits the reaction [Cadmium Chloride results in increased expression of CLU protein] (PMID 24200859)
- tetramethylpyrazine inhibits the reaction [Hydrogen Peroxide results in increased expression of COL1A1 mRNA] (PMID 23022513)
- tetramethylpyrazine inhibits the reaction [Hydrogen Peroxide results in increased expression of FN1 mRNA] (PMID 23022513)
- [tetramethylpyrazine affects the expression of FOS mRNA] which results in decreased susceptibility to Methylnitrosourea (PMID 16268501)
- tetramethylpyrazine inhibits the reaction [Cadmium Chloride results in decreased activity of GSR protein] (PMID 24200859)
- tetramethylpyrazine inhibits the reaction [Cadmium Chloride results in increased expression of HAVCR1 protein] (PMID 24200859)
- [tetramethylpyrazine affects the expression of JUN mRNA] which results in decreased susceptibility to Methylnitrosourea (PMID 16268501)
- tetramethylpyrazine inhibits the reaction [Methylnitrosourea results in increased expression of NFKBIA protein] (PMID 15960898)
- tetramethylpyrazine inhibits the reaction [Hydrogen Peroxide results in increased expression of PDGFRB mRNA] (PMID 23022513)
- tetramethylpyrazine inhibits the reaction [Hydrogen Peroxide results in increased expression of PDGFRB protein] (PMID 23022513)
- tetramethylpyrazine promotes the reaction [Methylnitrosourea affects the localization of RELA protein] (PMID 15960898)
- tetramethylpyrazine inhibits the reaction [Hydrogen Peroxide results in increased expression of TIMP1 protein] (PMID 23022513)

Effects on cell and tissue processes:
- tetramethylpyrazine inhibits the reaction [Gentamicins results in increased apoptotic process], in Kidney Tubules, Cell Line (PMID 17132701)
- tetramethylpyrazine inhibits the reaction [Cadmium Chloride results in increased lactate dehydrogenase activity], in Urine (PMID 24200859)
- tetramethylpyrazine affects regulation of cell population proliferation, in Lateral Ventricles (PMID 17611313)
- tetramethylpyrazine inhibits the reaction [Gentamicins results in increased response to oxidative stress], in Kidney Tubules, Cell Line (PMID 17132701)
- tetramethylpyrazine inhibits the reaction [Cadmium Chloride results in decreased superoxide dismutase activity], in Kidney (PMID 24200859)
